GMP biosynthesis in Saccharomyces cerevisiae (strain ATCC 204508 / S288c) (Baker's yeast)

Class: Purine metabolism

Sub-pathway: GMP from XMP (L-Gln route)
Step 1 of 1: GMP synthase [glutamine-hydrolyzing], gene GUA1 (YMR217W), UniProt P38625, EC 6.3.5.2
  XMP + L-glutamine + ATP + H2O = GMP + L-glutamate + AMP + diphosphate + 2 H(+) [RHEA:11680] PMID:8112582
  Cofactors: Mg(2+)
  Location: Cytoplasm, cytosol
  Evidence for the pathway: experimental (PMID:8112582)
